Organism: Francisella tularensis subsp. holarctica (strain OSU18)

Sub-pathway: AMP from IMP
Step 1 of 2: Adenylosuccinate synthetase, gene purA (FTH_1850), UniProt Q0BJY9, EC 6.3.4.4
  IMP + L-aspartate + GTP = N(6)-(1,2-dicarboxyethyl)-AMP + GDP + phosphate + 2 H(+) [RHEA:15753]
  Cofactors: Mg(2+)
  Location: Cytoplasm
  Function: Plays an important role in the de novo pathway of purine nucleotide biosynthesis. Catalyzes the first committed step in the biosynthesis of AMP from IMP.
  Evidence for the pathway: by sequence model

Pathway: AMP biosynthesis via de novo pathway (purine metabolism) in Francisella tularensis subsp. holarctica (strain OSU18).
